IMP biosynthesis via de novo pathway in Yersinia pestis bv. Antiqua (strain Nepal516)

Class: Purine metabolism

Sub-pathway: 5-amino-1-(5-phospho-D-ribosyl)imidazole-4-carboxamide from 5-amino-1-(5-phospho-D-ribosyl)imidazole-4-carboxylate
Step 1 of 2: Phosphoribosylaminoimidazole-succinocarboxamide synthase, gene purC (YPN_1326), UniProt Q1CK24, EC 6.3.2.6
  5-amino-1-(5-phospho-D-ribosyl)imidazole-4-carboxylate + L-aspartate + ATP = (2S)-2-[5-amino-1-(5-phospho-beta-D-ribosyl)imidazole-4-carboxamido]succinate + ADP + phosphate + 2 H(+) [RHEA:22628]
  Evidence for the pathway: by sequence model

Sub-pathway: 5-formamido-1-(5-phospho-D-ribosyl)imidazole-4-carboxamide from 5-amino-1-(5-phospho-D-ribosyl)imidazole-4-carboxamide (10-formyl THF route)
Step 1 of 1: Bifunctional purine biosynthesis protein PurH, gene purH (YPN_0237), UniProt Q1CN60, EC 2.1.2.3, 3.5.4.10
  (6R)-10-formyltetrahydrofolate + 5-amino-1-(5-phospho-beta-D-ribosyl)imidazole-4-carboxamide = 5-formamido-1-(5-phospho-D-ribosyl)imidazole-4-carboxamide + (6S)-5,6,7,8-tetrahydrofolate [RHEA:22192]
  IMP + H2O = 5-formamido-1-(5-phospho-D-ribosyl)imidazole-4-carboxamide [RHEA:18445]
  Evidence for the pathway: by sequence model

Sub-pathway: IMP from 5-formamido-1-(5-phospho-D-ribosyl)imidazole-4-carboxamide
Step 1 of 1: Bifunctional purine biosynthesis protein PurH, gene purH (YPN_0237), UniProt Q1CN60, EC 2.1.2.3, 3.5.4.10
  (6R)-10-formyltetrahydrofolate + 5-amino-1-(5-phospho-beta-D-ribosyl)imidazole-4-carboxamide = 5-formamido-1-(5-phospho-D-ribosyl)imidazole-4-carboxamide + (6S)-5,6,7,8-tetrahydrofolate [RHEA:22192]
  IMP + H2O = 5-formamido-1-(5-phospho-D-ribosyl)imidazole-4-carboxamide [RHEA:18445]
  Evidence for the pathway: by sequence model

Sub-pathway: N(2)-formyl-N(1)-(5-phospho-D-ribosyl)glycinamide from N(1)-(5-phospho-D-ribosyl)glycinamide (formate route)
Step 1 of 1: Formate-dependent phosphoribosylglycinamide formyltransferase, gene purT (YPN_2348), UniProt Q1CH54, EC 6.3.1.21
  N(1)-(5-phospho-beta-D-ribosyl)glycinamide + formate + ATP => N(2)-formyl-N(1)-(5-phospho-beta-D-ribosyl)glycinamide + ADP + phosphate + H(+) [RHEA:24829]
  Evidence for the pathway: by sequence model

Sub-pathway: 5-amino-1-(5-phospho-D-ribosyl)imidazole from N(2)-formyl-N(1)-(5-phospho-D-ribosyl)glycinamide
Step 1 of 2: Phosphoribosylformylglycinamidine synthase, gene purL (YPN_1218), UniProt Q1CKD2, EC 6.3.5.3
  N(2)-formyl-N(1)-(5-phospho-beta-D-ribosyl)glycinamide + L-glutamine + ATP + H2O = 2-formamido-N(1)-(5-O-phospho-beta-D-ribosyl)acetamidine + L-glutamate + ADP + phosphate + H(+) [RHEA:17129]
  Location: Cytoplasm
  Function: Phosphoribosylformylglycinamidine synthase involved in the purines biosynthetic pathway. Catalyzes the ATP-dependent conversion of formylglycinamide ribonucleotide (FGAR) and glutamine to yield formylglycinamidine ribonucleotide (FGAM) and glutamate.
  Evidence for the pathway: by sequence model
Step 2 of 2: Phosphoribosylformylglycinamidine cyclo-ligase, gene purM (YPN_1310), UniProt Q1CK40, EC 6.3.3.1
  2-formamido-N(1)-(5-O-phospho-beta-D-ribosyl)acetamidine + ATP = 5-amino-1-(5-phospho-beta-D-ribosyl)imidazole + ADP + phosphate + H(+) [RHEA:23032]
  Location: Cytoplasm
  Evidence for the pathway: by sequence model
